Complex: Signal peptidase complex
Organism: Drosophila melanogaster
Complex Portal accession: CPX-2233

Catalyzes the cleavage of N-terminal signal sequences of proteins targeted to the endoplasmic reticulum. The complex cleaves the signal peptides of most secretory and many membrane proteins as soon as the lumenal domain of the translocating polypeptide is large enough to expose its cleavage site to the enzyme, during the translocation of the protein through the translocon pore into the endoplasmic reticulum.

Gene Ontology: serine-type endopeptidase activity (GO:0004252); signal peptidase complex (GO:0005787); endoplasmic reticulum membrane (GO:0005789); protein maturation (GO:0051604)

Components:
1. twr (UniProt O97066)
2. Spase12 (Signal peptidase complex subunit 1, UniProt Q9VAL0)
3. Spase22-23 (Signal peptidase complex subunit 3, UniProt Q9VCA9)
4. Spase25 (Signal peptidase complex subunit 2, UniProt Q9VYY2)

EC: 3.4.21.89
Evidence: biological system reconstruction evidence based on inference from background scientific knowledge used in manual assertion (ECO:0005547)
References: PMID 23573290, PMID 29265467